A KEGG ortholog group

## Functional classification
  KEGG Orthology (KO) > Brite Hierarchies > Protein families: genetic information processing > Ubiquitin system
  Enzymes > 2. Transferases > 2.3  Acyltransferases > 2.3.2  Aminoacyltransferases > 2.3.2.27  RING-type E3 ubiquitin transferase
  Ubiquitin system > Ubiquitin ligases (E3) > Single Ring-finger type E3 > ATL proteins

This ortholog is E3 ubiquitin-protein ligase ATL23.
KEGG ortholog K19037
Symbol: ATL23
EC: 2.3.2.27

## Genes in model organisms
  Arabidopsis thaliana (thale cress): AT5G42200

## References
  Stone SL et al. Functional analysis of the RING-type ubiquitin ligase family of Arabidopsis. Plant Physiol 137:13-30 (2005) PMID:15644464
